Pathway figure: Farnesylation in bone metabolic diseases
Paper: Targeting post-translational modifications: novel insights into bone metabolic diseases. Hui Kong, et al. J Adv Res. 2026 Mar;81(NA). PMC12957841, F9
Text mining of the figure suggests these Homo sapiens genes: MTOR, MMP1, ABCA1, ABCB1

Caption: Mechanism of farnesylation in bone metabolic diseases. In OP, FTI-277 inhibits the farnesylation of prelamin A and HDJ-2, prevents osteoblast differentiation, and finally induces OP. In RA, FTI-276 inhibits protein farnesylation, downregulates MMP-1, JNK and NF-κB, and ultimately relieves RA. In OS, NZ inhibits Ras farnesylation and downregulates the Akt/mTOR and ERK1/2/HIF-1α signaling pathways, thereby increasing the expression of ABCA1 and decreasing the expression of ABCB1, accelerating cell apoptosis and ultimately relieving OS. HDJ-2: human dnaJ homolog 2. ERK1/2: extracellular-signal-regulated kinase 1/2. MMP-1: matrix metalloproteinase-1. ABCB1: ATP binding cassette transporter B1. ABCA1: ATP binding cassette transporter A1
